Caption: Schematic diagram showing the putative pathway for biosynthesis of s2T. TtuB works as a sulphur carrier in s2T synthesis and can form a thioester linkage with TtuC. See text for details.
Paper: Common thiolation mechanism in the biosynthesis of tRNA thiouridine and sulphur-containing cofactors. Naoki Shigi, et al. EMBO J. 2008 Dec 17;27(24):3267-3278. PMC2609741, F8
Pathway figure: Schematic diagram showing the putative pathway for biosynthesis of s2T
